MNXR174674: Mg2+-ATPase

Reaction: PGP(16:1(9Z)/16:1(9Z)) (MNXM1108461) [side 1] + H(+) (MNXM1) [side 2] + ADP (MNXM40333) [side 2] + phosphate (MNXM9) [side 2] = PGP(16:1(9Z)/16:1(9Z)) (MNXM1108461) [side 2] + ATP (MNXM3) [side 2] + H2O (WATER) [side 2]
Mass and charge balanced. Transport between compartments.
Compounds:
- PGP(16:1(9Z)/16:1(9Z)) (MNXM1108461; chebi:169479), C38H72O13P2, charge 0, SMILES CCCCCC/C=C\CCCCCCCC(=O)OC[C@H](COP(=O)(O)OC[C@@H](O)COP(=O)(O)O)OC(=O)CCCCCCC/C=C\CCCCCC
- H(+) (MNXM1; mnx:PROTON), H, charge 1, SMILES [H+]
- ADP (MNXM40333; chebi:456216), C10H12N5O10P2, charge -3, SMILES NC1=NC=NC2=C1N=CN2[C@@H]1O[C@H](COP(=O)([O-])OP(=O)([O-])[O-])[C@@H](O)[C@H]1O
- phosphate (MNXM9; chebi:43474), HO4P, charge -2, SMILES [H]OP(=O)([O-])[O-]
- ATP (MNXM3; chebi:30616), C10H12N5O13P3, charge -4, SMILES NC1=NC=NC2=C1N=CN2[C@@H]1O[C@H](COP(=O)([O-])OP(=O)([O-])OP(=O)([O-])[O-])[C@@H](O)[C@H]1O
- H2O (WATER; mnx:WATER), H2O, charge 0, SMILES [H]O[H]
EC numbers: 3.6.3.1 (Transferred entry: 7.6.2.1)

The same reaction in each source database:
- ModelSEED rxn18348 (Mg2+-ATPase; 3.6.3.1-RXN.ce.metaexp.CPD0-2230_CPD0-2230; ATP phosphohydrolase (phospholipid-flipping); aminophospholipid-transporting ATPase; flippase; phospholipid-translocating ATPase): H2O [inside] + ATP [inside] + Phosphatidylglycerophosphate (dihexadec-9-enoyl, n-C16:1) [inside] = ADP [inside] + Phosphate [inside] + H+ [inside] + Phosphatidylglycerophosphate (dihexadec-9-enoyl, n-C16:1) [outside]
